MNXR178156: HYDH-RXN.c

Reaction: ATP + HYDH-MONOMER = ADP + PHOSPHO-HYDH
Not balanced or not checked.

The same reaction in each source database:
- ModelSEED rxn27935 (HYDH-RXN.c): ATP + HYDH-MONOMER = ADP + PHOSPHO-HYDH
